Reaction: diphosphate (MNXM11) + (1E,4S,5E,7R)-Germacra-1(10),5-dien-11-ol (MNXM731729) = farnesyl diphosphate (MNXM1363834) + H2O (WATER)
Not balanced or not checked.
Compounds:
- diphosphate (MNXM11; chebi:33019), HO7P2, charge -3, SMILES [H]OP(=O)([O-])OP(=O)([O-])[O-]
- (1E,4S,5E,7R)-Germacra-1(10),5-dien-11-ol (MNXM731729; sabiorkM:27494)
- farnesyl diphosphate (MNXM1363834; chebi:50277), C15H28O7P2, charge 0, SMILES CC(C)=CCCC(C)=CCCC(C)=CCOP(=O)(O)OP(=O)(O)O
- H2O (WATER; mnx:WATER), H2O, charge 0, SMILES [H]O[H]

The same reaction in each source database:
- SABIO-RK: H2O + trans,trans-Farnesyl diphosphate = Diphosphate + (1E,4S,5E,7R)-Germacra-1(10),5-dien-11-ol

Names: germacradienol synthase
EC numbers: 4.2.3.22 (germacradienol synthase)
Source identifiers: SABIO-RK 12222
MetaNetX MNXR150022
